MNXR204321: reaction in the MetaNetX namespace

Reaction: (E)-5-(2-Bromovinyl)Uracil [side 1] = (E)-5-(2-Bromovinyl)Uracil [side 2]
Mass and charge balanced. Transport between compartments.

The same reaction in each source database:
- VMH BVUtepp: (E)-5-(2-Bromovinyl)Uracil [cytosol] => (E)-5-(2-Bromovinyl)Uracil [periplasm]
- VMH BVUtex: (E)-5-(2-Bromovinyl)Uracil [extracellular] => (E)-5-(2-Bromovinyl)Uracil [periplasm]
